SMC1A/B (structural maintenance of chromosomes 1A/1B)
Signalling relations curated in SPIKE. Organism: Homo sapiens.
Proper cohesion of sister chromatids is a prerequisite for the correct segregation of chromosomes during cell division. The cohesin multiprotein complex is required for sister chromatid cohesion. This complex is composed partly of two structural maintenance of chromosomes (SMC) proteins, SMC3 and either SMC1A or SMC1AB 

- Family with members: SMC1A, SMC1B